MNXR180931: divinylprotochlorophyllide oxidoreductase (light-dependent, 648 nm)

Reaction: divinyl chlorophyllide a (MNXM1107681) + NADP(+) (MNXM5) = Photon (608 to 666 nm, orange/red) (MNXM145673) + NADPH (MNXM738702) + Divinylprotochlorophyllide (MNXM741308)
Not balanced or not checked.
Compounds:
- divinyl chlorophyllide a (MNXM1107681; chebi:38259), C35H32MgN4O5, charge 0, SMILES C=CC1=C(C)C2=CC3=[N+]4C(=C5C6=C(C(=O)[C@@H]5C(=O)OC)C(C)=C5C=C7C(C=C)=C(C)C8=[N+]7[Mg-2]4(N2C1=C8)N56)[C@@H](CCC(=O)O)[C@@H]3C
- NADP(+) (MNXM5; chebi:58349), C21H25N7O17P3, charge -3, SMILES NC(=O)C1=CC=C[N+]([C@@H]2O[C@H](COP(=O)([O-])OP(=O)([O-])OC[C@H]3O[C@@H](N4C=NC5=C4N=CN=C5N)[C@H](OP(=O)([O-])[O-])[C@@H]3O)[C@@H](O)[C@H]2O)=C1
- Photon (608 to 666 nm, orange/red) (MNXM145673; biggM:photon646)
- NADPH (MNXM738702; chebi:57783), C21H26N7O17P3, charge -4, SMILES NC(=O)C1=CN([C@@H]2O[C@H](COP(=O)([O-])OP(=O)([O-])OC[C@H]3O[C@@H](N4C=NC5=C4N=CN=C5N)[C@H](OP(=O)([O-])[O-])[C@@H]3O)[C@@H](O)[C@H]2O)C=CC1
- Divinylprotochlorophyllide (MNXM741308; seedM:cpd08631), C35H29MgN4O5, charge -1, SMILES C=CC1=C(C)C2=N/C1=C\C1=C(C)C3=C4/C(=C5\N=C(/C=C6/C(C)=C(C=C)/C(=C/2)N6[Mg]N14)C(C)=C5CCC(=O)[O-])[C@@H](C(=O)OC)C3=O

The same reaction in each source database:
- ModelSEED rxn35391 (divinylprotochlorophyllide oxidoreductase (light-dependent, 648 nm); R_DVPCHLD646OR): NADPH + H+ + Divinylprotochlorophyllide + photon (608 to 666 nm, orange/red) = NADP + Divinyl chlorophyllide a
